# centrosomal protein CEP162
KEGG ortholog K16809
Symbol: CEP162

## Functional classification
  KEGG Orthology (KO) > Brite Hierarchies > Protein families: signaling and cellular processes > Cilium and associated proteins
  Cilium and associated proteins > Motile cilia and associated proteins > Other motile cilia associated proteins

## Genes in model organisms
  Homo sapiens (human): CEP162
  Mus musculus (house mouse): Cep162
  Rattus norvegicus (rat): Cep162
  Danio rerio (zebrafish): cep162

## References
  Wang WJ et al. CEP162 is an axoneme-recognition protein promoting ciliary transition zone assembly at the cilia base. Nat Cell Biol 15:591-601 (2013) PMID:23644468
